spore germination protein BC
KEGG ortholog K06293
Symbol: gerBC

Functional classification
  KEGG Orthology (KO) > Not Included in Pathway or Brite > Unclassified: signaling and cellular processes > Cell growth

Genes in model organisms
  Bacillus subtilis subsp. subtilis 168: gerBC

References
  Atluri S et al. Cooperativity between different nutrient receptors in germination of spores of Bacillus subtilis and reduction of this cooperativity by alterations in the GerB receptor. J Bacteriol 188:28-36 (2006) doi:10.1128/JB.188.1.28-36.2006
